Gluconeogenesis in Thermoplasma acidophilum (strain ATCC 25905 / DSM 1728 / JCM 9062 / NBRC 15155 / AMRC-C165)

Class: Carbohydrate biosynthesis

Member: Phosphoenolpyruvate carboxykinase [GTP], gene pckG (Ta0123), UniProt Q9HLV2, EC 4.1.1.32
  oxaloacetate + GTP = phosphoenolpyruvate + GDP + CO2 [RHEA:10388]
  Cofactors: Mn(2+)
  Location: Cytoplasm
  Evidence for the pathway: by sequence model
Member: Triosephosphate isomerase, gene tpiA (Ta0313), UniProt Q9HLB6, EC 5.3.1.1
  D-glyceraldehyde 3-phosphate = dihydroxyacetone phosphate [RHEA:18585]
  Location: Cytoplasm
  Evidence for the pathway: by sequence model
